# RNA polymerase II holoenzyme complex

Organism: Homo sapiens

## Subunits
TFIIH basal transcription factor complex helicase XPD subunit (ERCC2, UniProt P18074), EC 3.6.4.12. ATP-dependent 5'-3' DNA helicase, component of the core-TFIIH basal transcription factor. Involved in nucleotide excision repair (NER) of DNA by opening DNA around the damage, and in RNA transcription by RNA polymerase II by anchoring the CDK-activating kinase (CAK) complex, composed of CDK7, cyclin H and MAT1, to the core-TFIIH complex. Involved in the regulation of vitamin-D receptor activity. As part of the mitotic spindle-associated MMXD complex it plays a role in chromosome segregation. Might have a role in aging process and could play a causative role in the generation of skin cancers.
TFIIH basal transcription factor complex helicase XPB subunit (ERCC3, UniProt P19447), EC 3.6.4.12. ATP-dependent 3'-5' DNA helicase, component of the core-TFIIH basal transcription factor, involved in nucleotide excision repair (NER) of DNA and, when complexed to CAK, in RNA transcription by RNA polymerase II. Acts by opening DNA either around the RNA transcription start site or the DNA damage.
Transcription initiation factor IIB (GTF2B, UniProt Q00403). General factor that plays a major role in the activation of eukaryotic genes transcribed by RNA polymerase II.
General transcription factor IIE subunit 1 (GTF2E1, UniProt P29083). Recruits TFIIH to the initiation complex and stimulates the RNA polymerase II C-terminal domain kinase and DNA-dependent ATPase activities of TFIIH. Both TFIIH and TFIIE are required for promoter clearance by RNA polymerase.
Transcription initiation factor IIE subunit beta (GTF2E2, UniProt P29084). Recruits TFIIH to the initiation complex and stimulates the RNA polymerase II C-terminal domain kinase and DNA-dependent ATPase activities of TFIIH. Both TFIIH and TFIIE are required for promoter clearance by RNA polymerase.
General transcription factor IIF subunit 1 (GTF2F1, UniProt P35269). TFIIF is a general transcription initiation factor that binds to RNA polymerase II and helps to recruit it to the initiation complex in collaboration with TFIIB. It promotes transcription elongation.
General transcription factor IIF subunit 2 (GTF2F2, UniProt P13984), EC 3.6.4.12. TFIIF is a general transcription initiation factor that binds to RNA polymerase II and helps to recruit it to the initiation complex in collaboration with TFIIB. It promotes transcription elongation. This subunit shows ATP-dependent DNA-helicase activity.
General transcription factor IIH subunit 1 (GTF2H1, UniProt P32780). Component of the core-TFIIH basal transcription factor involved in nucleotide excision repair (NER) of DNA and, when complexed to CAK, in RNA transcription by RNA polymerase II.
General transcription factor IIH subunit 2 (GTF2H2, UniProt Q13888). Component of the core-TFIIH basal transcription factor involved in nucleotide excision repair (NER) of DNA and, when complexed to CAK, in RNA transcription by RNA polymerase II. The N-terminus interacts with and regulates XPD whereas an intact C-terminus is required for a successful escape of RNAP II form the promoter.
General transcription factor IIH subunit 3 (GTF2H3, UniProt Q13889). Component of the core-TFIIH basal transcription factor involved in nucleotide excision repair (NER) of DNA and, when complexed to CAK, in RNA transcription by RNA polymerase II. Anchors XPB.
General transcription factor IIH subunit 4 (GTF2H4, UniProt Q92759). Component of the core-TFIIH basal transcription factor involved in nucleotide excision repair (NER) of DNA and, when complexed to CAK, in RNA transcription by RNA polymerase II.
DNA-directed RNA polymerase II subunit RPB1 (POLR2A, UniProt P24928), EC 2.7.7.6; 2.7.7.48. DNA-dependent RNA polymerase catalyzes the transcription of DNA into RNA using the four ribonucleoside triphosphates as substrates. Largest and catalytic component of RNA polymerase II which synthesizes mRNA precursors and many functional non-coding RNAs. Forms the polymerase active center together with the second largest subunit. Pol II is the central component of the basal RNA polymerase II transcription machinery. It is composed of mobile elements that move relative to each other. RPB1 is part of the core element with the central large cleft, the clamp element that moves to open and close the cleft and the jaws that are thought to grab the incoming DNA template. At the start of transcription, a single stranded DNA template strand of the promoter is positioned within the central active site cleft of Pol II. A bridging helix emanates from RPB1 and crosses the cleft near the catalytic site and is thought to promote translocation of Pol II by acting as a ratchet that moves the RNA-DNA hybrid through the active site by switching from straight to bent conformations at each step of nucleotide addition. During transcription elongation, Pol II moves on the template as the transcript elongates. Elongation is influenced by the phosphorylation status of the C-terminal domain (CTD) of Pol II largest subunit (RPB1), which serves as a platform for assembly of factors that regulate transcription initiation, elongation, termination and mRNA processing. Acts as a RNA-dependent RNA polymerase when associated with small delta antigen of Hepatitis delta virus, acting both as a replicate and transcriptase for the viral RNA circular genome.
DNA-directed RNA polymerase II subunit RPB2 (POLR2B, UniProt P30876), EC 2.7.7.6. DNA-dependent RNA polymerase catalyzes the transcription of DNA into RNA using the four ribonucleoside triphosphates as substrates. Second largest component of RNA polymerase II which synthesizes mRNA precursors and many functional non-coding RNAs. Proposed to contribute to the polymerase catalytic activity and forms the polymerase active center together with the largest subunit. Pol II is the central component of the basal RNA polymerase II transcription machinery. It is composed of mobile elements that move relative to each other. RPB2 is part of the core element with the central large cleft, the clamp element that moves to open and close the cleft and the jaws that are thought to grab the incoming DNA template (By similarity).
DNA-directed RNA polymerase II subunit RPB3 (POLR2C, UniProt P19387). DNA-dependent RNA polymerase catalyzes the transcription of DNA into RNA using the four ribonucleoside triphosphates as substrates. Component of RNA polymerase II which synthesizes mRNA precursors and many functional non-coding RNAs. Pol II is the central component of the basal RNA polymerase II transcription machinery. It is composed of mobile elements that move relative to each other. RPB3 is part of the core element with the central large cleft and the clamp element that moves to open and close the cleft (By similarity).
DNA-directed RNA polymerase II subunit RPB4 (POLR2D, UniProt O15514). DNA-dependent RNA polymerase catalyzes the transcription of DNA into RNA using the four ribonucleoside triphosphates as substrates. Component of RNA polymerase II which synthesizes mRNA precursors and many functional non-coding RNAs. Pol II is the central component of the basal RNA polymerase II transcription machinery. It is composed of mobile elements that move relative to each other. RPB4 is part of a subcomplex with RPB7 that binds to a pocket formed by RPB1, RPB2 and RPB6 at the base of the clamp element. The RBP4-RPB7 subcomplex seems to lock the clamp via RPB7 in the closed conformation thus preventing double stranded DNA to enter the active site cleft. The RPB4-RPB7 subcomplex binds single-stranded DNA and RNA (By similarity).
DNA-directed RNA polymerases I, II, and III subunit RPABC1 (POLR2E, UniProt P19388). DNA-dependent RNA polymerase catalyzes the transcription of DNA into RNA using the four ribonucleoside triphosphates as substrates. Common component of RNA polymerases I, II and III which synthesize ribosomal RNA precursors, mRNA precursors and many functional non-coding RNAs, and small RNAs, such as 5S rRNA and tRNAs, respectively. Pol II is the central component of the basal RNA polymerase II transcription machinery. Pols are composed of mobile elements that move relative to each other. In Pol II, POLR2E/RPB5 is part of the lower jaw surrounding the central large cleft and thought to grab the incoming DNA template. Seems to be the major component in this process (By similarity).
DNA-directed RNA polymerases I, II, and III subunit RPABC2 (POLR2F, UniProt P61218). DNA-dependent RNA polymerase catalyzes the transcription of DNA into RNA using the four ribonucleoside triphosphates as substrates. Common component of RNA polymerases I, II, and III which synthesize ribosomal RNA precursors, mRNA precursors and many functional non-coding RNAs, and small RNAs, such as 5S rRNA and tRNAs, respectively. Pol II is the central component of the basal RNA polymerase II transcription machinery. Pols are composed of mobile elements that move relative to each other. In Pol II, POLR2F/RPB6 is part of the clamp element and togther with parts of RPB1 and RPB2 forms a pocket to which the RPB4-RPB7 subcomplex binds (By similarity).
DNA-directed RNA polymerase II subunit RPB7 (POLR2G, UniProt P62487). DNA-dependent RNA polymerase catalyzes the transcription of DNA into RNA using the four ribonucleoside triphosphates as substrates. Component of RNA polymerase II which synthesizes mRNA precursors and many functional non-coding RNAs. Pol II is the central component of the basal RNA polymerase II transcription machinery. It is composed of mobile elements that move relative to each other. RPB7 is part of a subcomplex with RPB4 that binds to a pocket formed by RPB1, RPB2 and RPB6 at the base of the clamp element. The RBP4-RPB7 subcomplex seems to lock the clamp via RPB7 in the closed conformation thus preventing double stranded DNA to enter the active site cleft. The RPB4-RPB7 subcomplex binds single-stranded DNA and RNA (By similarity). Binds RNA.
DNA-directed RNA polymerases I, II, and III subunit RPABC3 (POLR2H, UniProt P52434). DNA-dependent RNA polymerase catalyzes the transcription of DNA into RNA using the four ribonucleoside triphosphates as substrates. Common component of RNA polymerases I, II and III which synthesize ribosomal RNA precursors, mRNA precursors and many functional non-coding RNAs, and small RNAs, such as 5S rRNA and tRNAs, respectively.
DNA-directed RNA polymerase II subunit RPB9 (POLR2I, UniProt P36954). DNA-dependent RNA polymerase catalyzes the transcription of DNA into RNA using the four ribonucleoside triphosphates as substrates. Component of RNA polymerase II which synthesizes mRNA precursors and many functional non-coding RNAs. Pol II is the central component of the basal RNA polymerase II transcription machinery. It is composed of mobile elements that move relative to each other. RPB9 is part of the upper jaw surrounding the central large cleft and thought to grab the incoming DNA template (By similarity).
DNA-directed RNA polymerase II subunit RPB11-a (POLR2J, UniProt P52435). DNA-dependent RNA polymerase catalyzes the transcription of DNA into RNA using the four ribonucleoside triphosphates as substrates. Component of RNA polymerase II which synthesizes mRNA precursors and many functional non-coding RNAs. Pol II is the central component of the basal RNA polymerase II transcription machinery. It is composed of mobile elements that move relative to each other. RPB11 is part of the core element with the central large cleft (By similarity).
DNA-directed RNA polymerases I, II, and III subunit RPABC4 (POLR2K, UniProt P53803). DNA-dependent RNA polymerase catalyzes the transcription of DNA into RNA using the four ribonucleoside triphosphates as substrates. Common component of RNA polymerases I, II and III which synthesize ribosomal RNA precursors, mRNA precursors and many functional non-coding RNAs, and a small RNAs, such as 5S rRNA and tRNAs, respectively.
DNA-directed RNA polymerases I, II, and III subunit RPABC5 (POLR2L, UniProt P62875). DNA-dependent RNA polymerase catalyzes the transcription of DNA into RNA using the four ribonucleoside triphosphates as substrates. Common component of RNA polymerases I, II and III which synthesize ribosomal RNA precursors, mRNA precursors and many functional non-coding RNAs, and a small RNAs, such as 5S rRNA and tRNAs, respectively. Pol II is the central component of the basal RNA polymerase II transcription machinery. Pols are composed of mobile elements that move relative to each other. In Pol II, POLR2L/RBP10 is part of the core element with the central large cleft (By similarity).
TATA-box-binding protein (TBP, UniProt P20226). General transcription factor that functions at the core of the DNA-binding multiprotein factor TFIID. Binding of TFIID to the TATA box is the initial transcriptional step of the pre-initiation complex (PIC), playing a role in the activation of eukaryotic genes transcribed by RNA polymerase II. Component of the transcription factor SL1/TIF-IB complex, which is involved in the assembly of the PIC (preinitiation complex) during RNA polymerase I-dependent transcription. The rate of PIC formation probably is primarily dependent on the rate of association of SL1 with the rDNA promoter. SL1 is involved in stabilization of nucleolar transcription factor 1/UBTF on rDNA.